Validating cancer drug targets through chemical genetics
Validating cancer drug targets through chemical genetics. Mark E. Burkard, et al. Biochim Biophys Acta. ;1806(2):251-257. PMC3028588, F2

Receptor tyrosine kinases (RTKs) are transmembrane proteins that dimerize when bound to ligand. EGFR and ErbB2/Her2 are examples of oncogenic RTKs. Downstream mitogenic signaling cascades include the canonical Ras signaling pathway and the PI3K pathway. These protein kinases typically phosphorylate serine/threonine residues. Here, mitogenic signaling protein kinases are boxed. Oncogenic mutations have been found in AKT and Raf among the protein kinases.

Possible Mus musculus genes, matched automatically to the figure's text: ras, 106821731, Mtor
